MNXR143899: reaction in the MetaNetX namespace

Reaction: UDP (MNXM1102128) + H(+) (MNXM1) + patulitrin (MNXM68980) = UDP-alpha-D-glucose (MNXM1364019) + patuletin (MNXM95527)
Mass and charge balanced.
EC numbers: 2.4.1

The same reaction in each source database:
- MetaCyc RXN-13902: UDP-alpha-D-glucose + patuletin => patulitrin + UDP + H+
- ModelSEED rxn42696: UDP-glucose + H+ + Patuletin = UDP + 2-(3,4-dihydroxyphenyl)-3,5-dihydroxy-6-methoxy-4-oxo-4H-chromen-7-yl beta-D-glucopyranoside
